MNXR107081: ATP D-glucose 6-phosphotransferase

Reaction: beta-D-glucose 6-phosphate + H(+) + ADP = beta-D-glucose + ATP
Mass and charge balanced.
EC numbers: 2.7.1.1 (hexokinase); 2.7.1.2 (glucokinase)

The same reaction in each source database:
- BiGG GLCBPP (ATP D-glucose 6-phosphotransferase): ADP C10H12N5O10P2 + Beta D glucose 6 phosphate C6H11O9P = ATP C10H12N5O13P3 + Beta-D-Glucose
- BiGG GLUKBh (Glucokinase/hexokinase, chloroplast (glc-B)): ADP C10H12N5O10P2 + Beta D glucose 6 phosphate C6H11O9P + H+ = ATP C10H12N5O13P3 + D-Glucose
- BiGG GLUK_syn (Glucokinase): ADP C10H12N5O10P2 + H+ + Beta D glucose 6 phosphate C6H11O9P = ATP C10H12N5O13P3 + D-Glucose
- KEGG R01600 (ATP:beta-D-glucose 6-phosphotransferase): ATP + beta-D-Glucose <=> ADP + beta-D-Glucose 6-phosphate
- SABIO-RK 1748: ATP + beta-D-Glucose = ADP + beta-D-Glucose 6-phosphate
- ModelSEED rxn01169 (ATP:beta-D-glucose 6-phosphotransferase; ATP:D-glucose 6-phosphotransferase; Glucokinase; Glucokinase GLK1; R01600; glucokinase (phosphorylating)): ATP + beta-D-Glucose = ADP + H+ + beta-D-Glucose 6-phosphate
- ModelSEED rxn33401 (Glucokinase; ATP:D-glucose 6-phosphotransferase; ATP:beta-D-glucose 6-phosphotransferase; Glucokinase GLK1; glucokinase (phosphorylating); rxn322_p): ATP + beta-D-Glucose = ADP + H+ + beta-D-Glucose 6-phosphate
- ModelSEED rxn33404 (Glucokinase; ATP:D-glucose 6-phosphotransferase; ATP:beta-D-glucose 6-phosphotransferase; Glucokinase GLK1; glucokinase (phosphorylating); rxn322_m): ATP + beta-D-Glucose = ADP + H+ + beta-D-Glucose 6-phosphate
- VMH HEXb: ATP + beta D-glucose => h + ADP + beta-D-glucose 6-phosphate
- VMH HMR_7746: ATP + Beta-D-Glucose => h + ADP + Beta-D-Glucose-6-Phosphate
